CNKSR1 (Homo sapiens): relations recorded in PhosphoSitePlus

CNKSR1 has its phosphorylation controlled by SRC [PMID 24825906, 26319181].